Sphingomyelins
Daphnia magna, Comparative Toxicogenomics Database, MeSH D013109

Effects on cell and tissue processes:
- [Docosahexaenoic Acids affects sphingomyelin metabolic process] which results in increased abundance of Sphingomyelins, in Tissues (PMID 28542405)
- [Triclosan affects sphingomyelin metabolic process] which results in increased abundance of Sphingomyelins, in Tissues (PMID 28542405)
